Bioactive Compounds in Oxidative Stress-Mediated Diseases: Targeting the NRF2/ARE Signaling Pathway and Epigenetic Regulation
Bioactive Compounds in Oxidative Stress-Mediated Diseases: Targeting the NRF2/ARE Signaling Pathway and Epigenetic Regulation. Muthu Thiruvengadam, et al. Antioxidants (Basel). 2021 Dec;10(12):1859. PMC8698417, F4

Phytochemicals target NRF2 to inhibit cancer, diabetes, neurotoxicity, cardiac disease, and kidney injury.

Candidate Homo sapiens genes, from OCR of the figure and alias matching: MAF, KEAP1, ME1
